Kinase: Ptk2 (protein tyrosine kinase 2)
Species: Rattus norvegicus
Database: PhosphoSitePlus kinase-substrate dataset
Notation: residue and position, then seven residues on each side, with modifiable residues in lower case

Substrates (3):
- Ptk2 (protein tyrosine kinase 2): Y397 SVSETDDyAEIIDEE (in vivo and in vitro); Y397 SVSETDDyAEIIDEE (in vivo, human kinase)
- Pxn (paxillin): Y31 FLSEEPPySYPTGNH (in vivo, human kinase)
- Bcar1 (BCAR1 scaffold protein, Cas family member): Y762 EGGWMEDyDyVHLQG in CAS_C (in vivo and in vitro); Y263 PSPATDLyQVPPGPG (in vivo and in vitro); Y764 GWMEDyDyVHLQGKE in CAS_C (in vivo and in vitro)
